Protein: YAP1 (Yes1 associated transcriptional regulator)
Organism: Homo sapiens
Source: PhosphoSitePlus regulatory sites
Protein type: Oncoprotein; Transcription, coactivator/corepressor
UniProt: P46937

Modified sites with a known effect (51):
- S61 phosphorylation: IVHVRGDsETDLEAL | function: sumoylation; molecular association, regulation; intracellular localization; activity, inhibited | process: cell growth, induced; cell growth, inhibited; apoptosis, induced; cell motility, altered; cytoskeletal reorganization; signaling pathway regulation; transcription, inhibited | protein binding: p73 (induced) | note: sensitivity to gemcitabine ; regulates TEAD and p73-mediated signaling | PMID 24658687; 25180175; 25751139; 28416665; 35102644
- K76 ubiquitylation: FNAVMNPkTANVPQT | function: protein degradation; ubiquitination | process: carcinogenesis, inhibited; apoptosis, induced; cell motility, inhibited | PMID 36280829
- T77 phosphorylation: NAVMNPKtANVPQTV | function: molecular association, regulation | process: apoptosis, induced; transcription, altered | protein binding: TEAD1 (disrupted); p73 (induced) | note: P73 transcription induced, TEAD1 inhibited | PMID 28171658
- T83 phosphorylation: KTANVPQtVPMRLRK | function: molecular association, regulation; intracellular localization | process: carcinogenesis, inhibited; transcription, inhibited | protein binding: KPNA1 (disrupted); KPNA7 (disrupted) | PMID 32271880
- K90 ubiquitylation: TVPMRLRkLPDSFFK | function: protein degradation | process: carcinogenesis, altered | PMID 36271031; 38411946
- S94 phosphorylation: RLRKLPDsFFKPPEP | process: transcription, induced | PMID 19141641
- K97 sumoylation: KLPDSFFkPPEPKSH | function: protein stabilization; ubiquitination | process: apoptosis, induced; transcription, induced | note: inhibits ubiquitination | PMID 19111660
- S109 phosphorylation: KSHSRQAsTDAGTAG | function: activity, inhibited | process: cell differentiation, induced; cell growth, inhibited; transcription, inhibited | PMID 23027127; 23752589
- S109 O-GlcNAc: KSHSRQAsTDAGTAG | function: activity, induced; protein stabilization; molecular association, regulation; intracellular localization; phosphorylation | process: carcinogenesis, induced; cell motility, induced; transcription, induced | protein binding: LATS2 (disrupted); LATS1 (disrupted) | note: inhibits YAP1-S127 phosphorylation | PMID 34155345
- T110 phosphorylation: SHSRQAStDAGTAGA | function: protein degradation | PMID 25660024
- T119 phosphorylation: AGTAGALtPQHVRAH | process: cell cycle regulation; carcinogenesis, induced; cell motility, induced; cytoskeletal reorganization | PMID 24101154
- S127 phosphorylation: PQHVRAHsSPASLQL | function: intracellular localization | PMID 27013234; 34697383; 35015027; 38360940
- S128 phosphorylation: QHVRAHSsPASLQLG | function: activity, induced; molecular association, regulation; intracellular localization | process: cell cycle regulation; cell differentiation, induced; cell motility, induced; cell growth, induced; apoptosis, inhibited; transcription, induced; transcription, inhibited | protein binding: TEAD1 (induced); TEAD4 (disrupted); 14-3-3 beta (disrupted) | PMID 24812269; 27979971; 27979972; 28416665; 36640330; 37100374
- S131 phosphorylation: RAHSSPAsLQLGAVS | process: cell growth, induced; transcription, inhibited | note: sensitivity to gemcitabine | PMID 28416665
- S138 phosphorylation: SLQLGAVsPGTLTPT | function: molecular association, regulation | process: apoptosis, inhibited; transcription, induced | protein binding: TEAD1 (induced) | note: YAP phosphorylation is required for anti-apoptotic activity of YAP in cells which are deficient in p73 alpha/beta expression. | PMID 22308035
- T143 phosphorylation: AVSPGTLtPTGVVSG | function: protein stabilization; ubiquitination; intracellular localization | process: cell cycle regulation; cell motility, induced | note: mitotic shift, important for proper mitosis and cytokinesis ; inhibits ubiquitination | PMID 26933062; 35705994
- S163 phosphorylation: TAQHLRQsSFEIPDD | process: cell growth, induced; transcription, inhibited | note: sensitivity to gemcitabine | PMID 28416665
- S164 phosphorylation: AQHLRQSsFEIPDDV | function: activity, inhibited | process: cell differentiation, induced; cell growth, inhibited; transcription, inhibited | PMID 23027127; 23752589
- Y188 phosphorylation: KTSSGQRyFLNHIDQ | domain WW | function: activity, induced; molecular association, regulation; intracellular localization | process: carcinogenesis, induced; cell motility, induced; cell growth, induced | protein binding: LATS1 (disrupted); PTPN14 (disrupted) | PMID 27428284
- K204 ubiquitylation: TTWQDPRkAMLSQMN | function: protein degradation; ubiquitination | process: carcinogenesis, inhibited; apoptosis, induced; cell motility, inhibited | PMID 36280829
- S217 phosphorylation: MNVTAPTsPPVQQNM | function: molecular association, regulation | process: apoptosis, inhibited | protein binding: TEAD4 (disrupted) | PMID 24812269
- S227 phosphorylation: VQQNMMNsASGPLPD | function: protein stabilization; molecular association, regulation; ubiquitination | process: carcinogenesis, induced; cell growth, induced; transcription, induced | other binding: DNA (induced) | PMID 34345207
- T241 O-GlcNAc: DGWEQAMtQDGEIYY | domain WW | function: protein stabilization; molecular association, regulation; phosphorylation | process: carcinogenesis, induced; cell growth, induced | protein binding: LATS1 (disrupted) | note: inhibits phosphorylation at S127 | PMID 28474680
- K252 ubiquitylation: EIYYINHkNKTTSWL | function: protein degradation; protein stabilization; molecular association, regulation; ubiquitination; intracellular localization | process: cell motility, inhibited | protein binding: AMOT (disrupted) | note: TNBC cell migration and invasion | PMID 32755583; 33939216
- K254 ubiquitylation: YYINHKNkTTSWLDP | domain WW | function: protein degradation; ubiquitination | process: cell motility, inhibited | note: TNBC cell migration and invasion | PMID 33939216
- K280 sumoylation: ISQSAPVkQPPPLAP | function: protein stabilization; ubiquitination | process: apoptosis, induced; transcription, induced | note: inhibits ubiquitination | PMID 19111660
- K280 ubiquitylation: ISQSAPVkQPPPLAP | function: protein degradation | process: carcinogenesis, altered; carcinogenesis, inhibited; cell growth, inhibited | PMID 31393050; 36271031
- S289 phosphorylation: PPPLAPQsPQGGVMG | function: molecular association, regulation | process: cell cycle regulation; carcinogenesis, induced; cell motility, induced; apoptosis, inhibited; cytoskeletal reorganization | protein binding: TEAD4 (disrupted) | PMID 24101154; 24812269
- K321 ubiquitylation: EKERLRLkQQELLRQ | function: activity, induced; protein degradation; ubiquitination; intracellular localization | process: carcinogenesis, inhibited; apoptosis, induced; cell motility, inhibited | PMID 29891922; 33939216; 36280829
- Y341 phosphorylation: PFLNSGTyHSRDEST | function: activity, induced; molecular association, regulation; intracellular localization | process: carcinogenesis, induced; cell growth, induced; transcription, induced | protein binding: TEAD1 (induced) | PMID 27013234
- K342 ubiquitylation: PSTANSPkCQELALR | function: protein degradation | process: carcinogenesis, altered | PMID 36271031
- K342 methylation: PSTANSPkCQELALR | function: activity, induced; molecular association, regulation; intracellular localization | process: carcinogenesis, induced; cell growth, induced; transcription, induced | protein binding: Exportin-1 (disrupted) | note: c-Met transcription | PMID 30008322; 34795238
- S351 phosphorylation: GTQNPVSsPGMSQEL | process: apoptosis, inhibited; transcription, induced | note: YAP phosphorylation is required for anti-apoptotic activity of YAP in cells which are deficient in p73 alpha/beta expression. | PMID 22308035
- Y357 phosphorylation: SGLSMSSySVPRTPD | function: activity, induced; molecular association, regulation; intracellular localization | process: carcinogenesis, induced; carcinogenesis, inhibited; cell growth, inhibited; apoptosis, induced; cell growth, induced; transcription, induced | protein binding: TEAD1 (induced); p73 (induced) | PMID 27013234; 34697383; 35015027; 38360940; 38393944
- S367 phosphorylation: GTQNPVSsPGMSQEL | function: molecular association, regulation; intracellular localization | process: cell cycle regulation; carcinogenesis, induced; cell motility, induced; apoptosis, inhibited; cytoskeletal reorganization | protein binding: TEAD4 (disrupted) | note: mitotic shift, important for proper mitosis and cytokinesis | PMID 24101154; 24812269; 26933062
- S381 phosphorylation: LRTMTTNsSDPFLNS | function: protein degradation; ubiquitination; activity, inhibited | process: carcinogenesis, altered; carcinogenesis, inhibited; cell growth, inhibited; cell motility, inhibited; cell growth, induced; cell motility, altered; transcription, inhibited; cell growth, altered | PMID 26265440; 28416665; 35210364; 36598329
- S384 phosphorylation: SRDESTDsGLSMSSY | function: ubiquitination | process: carcinogenesis, inhibited | protein binding: BTRC (induced) | PMID 20048001
- S387 phosphorylation: ESTDSGLsMSSYSVP | function: ubiquitination | protein binding: BTRC (induced) | PMID 20048001
- Y391 phosphorylation: PFLNSGTyHSRDEST | function: protein degradation; molecular association, regulation; ubiquitination; intracellular localization | process: carcinogenesis, induced; carcinogenesis, inhibited; cell growth, induced; apoptosis, inhibited; transcription, induced | protein binding: SIAH1 (induced) | PMID 34253611; 35041461; 35723276
- Y394 phosphorylation: QQNRFPDyLEAIPGT | function: activity, induced; molecular association, regulation; intracellular localization | process: carcinogenesis, induced; cell growth, induced; transcription, induced | protein binding: TEAD1 (induced) | PMID 27013234
- T396 phosphorylation: SSYSVPRtPDDFLNS | process: apoptosis, inhibited; transcription, induced | note: YAP phosphorylation is required for anti-apoptotic activity of YAP in cells which are deficient in p73 alpha/beta expression. | PMID 22308035
- S397 phosphorylation: TYHSRDEsTDSGLSM | function: activity, induced; protein degradation; ubiquitination; intracellular localization; phosphorylation | process: cell differentiation, inhibited; carcinogenesis, induced; carcinogenesis, inhibited; cell growth, inhibited; apoptosis, induced; transcription, induced; signaling pathway regulation; cell growth, induced; apoptosis, inhibited; cell motility, altered; transcription, inhibited | PMID 24658687; 26039999; 27593935; 31239271; 32817366; 33536280; 34052254; 37934103; 38467828
- S400 phosphorylation: SRDESTDsGLSMSSY | function: protein degradation; ubiquitination | process: carcinogenesis, inhibited; cell motility, inhibited | PMID 36828627
- S403 phosphorylation: ESTDSGLsMSSYSVP | function: protein degradation; ubiquitination | process: carcinogenesis, inhibited; cell motility, inhibited | PMID 36828627
- Y407 phosphorylation: SGLSMSSySVPRTPD | function: activity, induced; protein degradation; molecular association, regulation; protein stabilization; ubiquitination; intracellular localization; activity, inhibited | process: carcinogenesis, induced; carcinogenesis, inhibited; cell motility, induced; cell growth, inhibited; apoptosis, induced; transcription, induced; cell motility, inhibited; cell growth, induced; apoptosis, inhibited; transcription, inhibited | protein binding: SIAH1 (induced); p73 (induced) | other binding: DNA (disrupted) | PMID 18280240; 18701449; 25361080; 26549256; 32205868; 35041461; 35713503; 35723276; 35999654; 37155846
- S419 phosphorylation: TPDDFLNsVDEMDTG | function: protein degradation | PMID 28481329
- S436 phosphorylation: INQSTLPsQQNRFPD | function: activity, induced; protein stabilization; molecular association, regulation; intracellular localization | process: carcinogenesis, induced; cell motility, induced; cell growth, induced; transcription, induced | protein binding: TEAD1 (induced); TEAD4 (induced); TEAD3 (induced); TEAD2 (induced) | PMID 34343821
- Y444 phosphorylation: QQNRFPDyLEAIPGT | function: protein degradation; molecular association, regulation; ubiquitination | process: carcinogenesis, inhibited | protein binding: SIAH1 (induced) | PMID 35723276
- K494 ubiquitylation: ESVLAATkLDKESFL | function: protein degradation | process: carcinogenesis, altered | PMID 36271031
- K494 methylation: ESVLAATkLDKESFL | function: molecular association, regulation | protein binding: axin 1 (induced) | PMID 27046831
- K497 ubiquitylation: LAATKLDkESFLTWL | function: activity, induced; protein degradation; ubiquitination; intracellular localization | process: carcinogenesis, altered; cell motility, inhibited | PMID 29891922; 33939216; 36271031
